MNXR182860: carboxylic acid:CoA ligase (AMP-forming)

Reaction: diphosphate + AMP + Acyl-CoA = ATP + CoA + Carboxylic acid
Not balanced or not checked.
Compounds:
- diphosphate (MNXM11; chebi:33019), HO7P2, charge -3, SMILES [H]OP(=O)([O-])OP(=O)([O-])[O-]
- AMP (MNXM728294; chebi:456215), C10H12N5O7P, charge -2, SMILES NC1=NC=NC2=C1N=CN2[C@@H]1O[C@H](COP(=O)([O-])[O-])[C@@H](O)[C@H]1O
- Acyl-CoA (MNXM729261; seedM:cpd11611), C22H31N7O17P3S*, charge -4, SMILES [*]C(=O)SCCNC(=O)CCNC(=O)[C@H](O)C(C)(C)COP(=O)([O-])OP(=O)([O-])OC[C@H]1O[C@@H](N2C=NC3=C(N)N=CN=C32)[C@H](O)[C@@H]1OP(=O)([O-])[O-]
- ATP (MNXM3; chebi:30616), C10H12N5O13P3, charge -4, SMILES NC1=NC=NC2=C1N=CN2[C@@H]1O[C@H](COP(=O)([O-])OP(=O)([O-])OP(=O)([O-])[O-])[C@@H](O)[C@H]1O
- CoA (MNXM727276; chebi:57287), C21H32N7O16P3S, charge -4, SMILES CC(C)(COP(=O)([O-])OP(=O)([O-])OC[C@H]1O[C@@H](N2C=NC3=C2N=CN=C3N)[C@H](O)[C@@H]1OP(=O)([O-])[O-])[C@@H](O)C(=O)NCCC(=O)NCCS
- Carboxylic acid (MNXM739620; seedM:cpd00049), CHO2*, charge 0, SMILES [*]C(=O)O[H]

The same reaction in each source database:
- ModelSEED rxn39264 (carboxylic acid:CoA ligase (AMP-forming)): ATP + CoA + Carboxylic acid = PPi + AMP + H+ + Acyl-CoA
